A KEGG ortholog group

Pathways:
Motor proteins (map04814)
Cytoskeleton in muscle cells (map04820)

Functional classification:
KEGG Orthology (KO) > Brite Hierarchies > Protein families: signaling and cellular processes > Cytoskeleton proteins
Cytoskeleton proteins > Eukaryotic cytoskeleton proteins > Actin filaments / Microfilaments > Actin-binding proteins > Troponins

Name of this ortholog: troponin I, slow skeletal muscle
KEGG ortholog K10371
Symbol: TNNI1

Genes in model organisms:
Homo sapiens (human): TNNI1
Mus musculus (house mouse): Tnni1
Rattus norvegicus (rat): Tnni1
Danio rerio (zebrafish): tnni4b.2, tnni1d, tnni4a, tnni1b, tnni4b.3, tnni1a, tnni4b.1, tnni1c

Cross-references:
GO: 0030172 0031014

References:
Wade R et al. cDNA sequence, tissue-specific expression, and chromosomal mapping of the human slow-twitch skeletal muscle isoform of troponin I. Genomics 7:346-57 (1990) PMID:2365354
